Reaction: beta-D-fructose 6-phosphate + ATP = beta-D-fructose 1,6-bisphosphate + H(+) + ADP
Mass and charge balanced.
Compounds:
- beta-D-fructose 6-phosphate (MNXM1107898; chebi:57634), C6H11O9P, charge -2, SMILES O=P([O-])([O-])OC[C@H]1O[C@](O)(CO)[C@@H](O)[C@@H]1O
- ATP (MNXM3; chebi:30616), C10H12N5O13P3, charge -4, SMILES NC1=NC=NC2=C1N=CN2[C@@H]1O[C@H](COP(=O)([O-])OP(=O)([O-])OP(=O)([O-])[O-])[C@@H](O)[C@H]1O
- beta-D-fructose 1,6-bisphosphate (MNXM1364229; chebi:32966), C6H10O12P2, charge -4, SMILES O=P([O-])([O-])OC[C@H]1O[C@](O)(COP(=O)([O-])[O-])[C@@H](O)[C@@H]1O
- H(+) (MNXM1; mnx:PROTON), H, charge 1, SMILES [H+]
- ADP (MNXM40333; chebi:456216), C10H12N5O10P2, charge -3, SMILES NC1=NC=NC2=C1N=CN2[C@@H]1O[C@H](COP(=O)([O-])OP(=O)([O-])[O-])[C@@H](O)[C@H]1O

The same reaction in each source database:
- BiGG: ADP C10H12N5O10P2 + D-Fructose 1,6-bisphosphate + H+ = ATP C10H12N5O13P3 + D-Fructose 6-phosphate
- BiGG: ADP C10H12N5O10P2 + H+ + D-Fructose 1,6-bisphosphate = ATP C10H12N5O13P3 + D-Fructose 6-phosphate
- KEGG: ATP + D-Fructose 6-phosphate <=> ADP + D-Fructose 1,6-bisphosphate
- KEGG: ATP + beta-D-Fructose 6-phosphate <=> ADP + beta-D-Fructose 1,6-bisphosphate
- MetaCyc: ATP + beta-D-fructofuranose 6-phosphate => H+ + ADP + beta-D-fructofuranose 1,6-bisphosphate
- Rhea: beta-D-fructose 6-phosphate + ATP = beta-D-fructose 1,6-bisphosphate + ADP + H(+)
- SABIO-RK: beta-D-Fructose 6-phosphate + ATP = beta-D-Fructose 1,6-bisphosphate + ADP
- ModelSEED: ATP + D-fructose-6-phosphate = ADP + H+ + D-fructose-1,6-bisphosphate
- ModelSEED: ATP + beta-D-Fructose 6-phosphate = ADP + H+ + beta-D-Fructose 1,6-bisphosphate
- ModelSEED: ATP + D-fructose-6-phosphate = ADP + H+ + beta-D-Fructose 1,6-bisphosphate

Names: Phosphofructokinase; Phosphofructokinase,glycosome; ATP:D-fructose-6-phosphate 1-phosphotransferase; R00756; phosphofructokinase; 6-phosphofructokinase; 6-phosphofructose 1-kinase; ATP-dependent phosphofructokinase; D-fructose-6-phosphate 1-phosphotransferase; PFK; R04779; fructose 6-phosphate kinase; fructose 6-phosphokinase; nucleotide triphosphate-dependent phosphofructokinase; phospho-1,6-fructokinase; phosphofructokinase (phosphorylating); phosphofructokinase I; phosphohexokinase; 6PFRUCTPHOS-RXN.d; rxn125_p; R_PFKh; 6PFRUCTPHOS-RXN.e; 6PFRUCTPHOS-RXN.n; 6PFRUCTPHOS-RXN.w
EC numbers: 2.7.1.11 (6-phosphofructokinase)
Source identifiers: BiGG PFK, BiGG PFKg, KEGG R00756, KEGG R04779, MetaCyc 6PFRUCTPHOS-RXN, Rhea 16109, SABIO-RK 2, ModelSEED rxn00545, ModelSEED rxn15493, ModelSEED rxn19015, ModelSEED rxn33754, ModelSEED rxn34257, ModelSEED rxn38002, ModelSEED rxn38003, ModelSEED rxn38004
MetaNetX MNXR145952
